# yhcW to yhcX operon

Organism: Bacillus subtilis 168
Source: SubtiWiki

Genes in order:
1. yhcW (BSU_09240): unknown
2. yhcX (BSU_09250): unknown
